Organism: Loktanella vestfoldensis SKA53
Source: RegPrecise 3
Regulator type: RNA regulatory element
Size: 1 genes in 1 operons
Method: comparative genomics reconstruction; positions are relative to the first gene's start codon

Regulated operons:
- metY. Element: CCAGACGCCGTGGTG... at -132 (score 57.7). Genes: metY (SKA53_02111): O-succinylhomoserine sulfhydrylase (EC 2.5.1.48) / O-acetylhomoserine sulfhydrylase (EC 2.5.1.49).

Regulon: SAM_alpha regulon
Biological process: Methionine biosynthesis
Effector: S-adenosylmethionine
Regulator family: RF00521
Regulog: SAM_alpha - Rhodobacterales
